acrylonitrile degradation I

Organisms with evidence: Pseudomonas chlororaphis subsp. chlororaphis
Source: MetaCyc

Identifier: PWY-7308
Pathway class: Acrylonitrile Degradation
Part of: superpathway of acrylonitrile degradation
Expected taxonomic range: Pseudomonadota; Actinobacteria

Reaction steps:
1. acrylonitrile + H2O => acrylamide (EC 4.2.1.84; R310-RXN)
   enzyme: acrylonitrile hydratase, gene not recorded (protein nitrile hydratase α subunit + nitrile hydratase β subunit); cofactors: pyrroloquinoline quinone
   enzyme: acrylonitrile hydratase [Pseudomonas chlororaphis], encoded by nthB (P27763) + nthA (P27764)
   enzyme: acrylonitrile hydratase, encoded by nthB, nthA
2. acrylamide + H2O => ammonium + acrylate (EC 3.5.1.4; R311-RXN)
   enzyme: amidase, gene not recorded (protein α subunit of amidase); cofactors: Fe2+; inhibited by Ni2+, Cu2+, Hg2+
   enzyme: acrylamide amidase, gene not recorded (protein amidase subunit)
   enzyme: Acrylamidase, encoded by amiE

Genes (3): nthB, nthA, amiE
